microRNA: rno-miR-34a-3p
Species: Rattus norvegicus
Database: miRTarBase
Content: experimentally tested microRNA to target interactions; genes are those of the organism named

Repressed targets with strong evidence (2):
- Dcx (doublecortin): Luciferase reporter assay; PMID 25633291
- Sirt1 (sirtuin 1): Luciferase reporter assay, Western blotting, qRT-PCR, Flow cytometry; PMID 33064974
